Curated chemical-gene interactions, Comparative Toxicogenomics Database
Organism: Homo sapiens

The compound binds to protein:
- CNR2 (PMID 22971837)

Interactions in context:
- the compound inhibits the reaction [3-(2-hydroxy-4-(1,1-dimethylheptyl)phenyl)-4-(3-hydroxypropyl)cyclohexanol binds to CNR2 protein] (PMID 22971837)

Compound: VCE-003 (MeSH C581223)
